MerR - Shewanellaceae
Shewanellaceae, RegPrecise 3

Biological process: Mercury resistance
Effector: Mercury ion, (Hg2+)
Regulator family: MerR
Regulator type: Transcription factor
Regulation mode: activator
Genomes: Shewanella sp ANA-3 (12 genes); Shewanella frigidimarina NCIMB 400 (4 genes); Shewanella putrefaciens CN-32 (3 genes); Shewanella sp W3-18-1 (3 genes)
Most common sites: ACTCCGTACTATGGTACGGCAT, ACTCCGTACATCGGTACGGAGA, ACTCCGTACATAACTACGGAAG, ACTCCGTACATAGGTACGGCAC

Regulated gene orthologs, most conserved first:
- merT (Mercury uptake inner membane protein): 4 of 4 genomes (Shewana3_4314, Sfri_3491, Sputcn32_0170, Sputw3181_3206)
- merP (Periplasmic mercury(+2) binding protein): 4 of 4 genomes (Shewana3_4313, Sfri_3490, Sputcn32_0169, Sputw3181_3207)
- merA (Mercuric ion reductase (EC 1.16.1.1)): 4 of 4 genomes (Shewana3_4311, Sfri_3488, Sputcn32_0168, Sputw3181_3208)
- merC (Mercury uptake inner membane protein): 2 of 4 genomes (Shewana3_4312, Sfri_3489)
- PF00563 (diguanylate cyclase/phosphodiesterase (GGDEF & EAL domains) with PAS/PAC sensor(s)): 1 of 4 genomes (Shewana3_4310)
- merD (Mercuric resistance operon coregulator): 1 of 4 genomes (Shewana3_4309)
- merT2 (Mercury uptake inner membane protein): 1 of 4 genomes (Shewana3_4342)
- merP2 (Periplasmic mercury (+2) binding protein): 1 of 4 genomes (Shewana3_4343)
- merC2 (Mercury uptake inner membane protein): 1 of 4 genomes (Shewana3_4344)
- merA2 (Mercuric ion reductase (EC 1.16.1.1)): 1 of 4 genomes (Shewana3_4345)
- merD2 (Mercuric resistance operon coregulator): 1 of 4 genomes (Shewana3_4346)
- merE2 (Putative mercury resistance protein): 1 of 4 genomes (Shewana3_4347)
